Relations between molecules in a Homo sapiens pathway from PathBank.
These relations were computed from reaction records, so a cited paper may support only one of the underlying steps.

- histamine affects HRH1 [PMID 2419744, 11238657, 12147327, 16354729, 18360087, 23333628].
- 1-phosphatidyl-1D-myo-inositol 4,5-bisphosphate is consumed under control of PLCB1 [PMID 11672421, 11752597, 15219998, 15343367, 17376402].
- 1-phosphatidyl-1D-myo-inositol 4,5-bisphosphate is used to produce 1D-myo-inositol 1,4,5-trisphosphate [PMID 7486687, 10579907, 11399424, 11672421, 11752597, 13678960 and 5 more]; 1,2-diacyl-sn-glycerol.
- PLCB1 controls production of 1D-myo-inositol 1,4,5-trisphosphate [PMID 1319997, 1328213, 1708307, 2558572, 3144974, 7683662 and 35 more]; 1,2-diacyl-sn-glycerol [PMID 1333955, 1374290, 1376928, 1599430, 1644792, 1705565 and 20 more].
- ITPR1 controls transport of the chemical calcium(2+) [PMID 1693919, 11413485, 12471263, 15545263, 16920709, 17429043 and 5 more].
- Found in complexes with one another: GNAQ, GNB1, GNG2, HRH1 [PMID 7972043, 9238069, 10518015, 15004227, 15782186, 16099817 and 3 more].
- GNAQ interacts with PLCB1 [PMID 11753430, 12193606, 16754659].
- NFKB1 interacts with PRKCB.

Genes (8): GNAQ, GNB1, GNG2, HRH1, ITPR1, NFKB1, PLCB1, PRKCB
Small molecules (5): 1,2-diacyl-sn-glycerol; 1-phosphatidyl-1D-myo-inositol 4,5-bisphosphate; 1D-myo-inositol 1,4,5-trisphosphate; calcium(2+); histamine

Pathway: Mirtazapine H1-Antihistamine Action